# The Curli Fiber Subunit Porin, CgsA, CsgG (CsgG) Family (TC 1.B.48)

Transporter Classification Database family. Class 1: Channels/Pores; subclass 1.B: β-Barrel Porins. 27 transport systems.

1.B.48.1.1  The 36 β-stranded outer membrane porin, CsgG with auxiliary subunits, CsgE and CsgF (Goyal et al. 2014). Curli are functional amyloid fibres that constitute the major protein component of the extracellular matrix in pellicle biofilms formed by Bacteroidetes and Proteobacteria (predominantly of the α and γ classes). They provide a fitness advantage in pathogenic strains and induce a strong pro-inflammatory response during bacteraemia. Curli formation requires a dedicated protein secretion machinery comprising the outer membrane lipoprotein CsgG and two soluble accessory proteins, CsgE and CsgF. Curli formation requires a dedicated protein secretion machinery comprising the outer membrane lipoprotein CsgG and two soluble accessory proteins, CsgE and CsgF. Goyal et al. 2014 reported the X-ray structure of Escherichia coli CsgG in a non-lipidated, soluble form as well as in its native membrane-extracted conformation. CsgG forms an oligomeric transport complex composed of nine anticodon-binding-domain-like units that give rise to a 36-stranded β-barrel that traverses the bilayer and is connected to a cage-like vestibule in the periplasm. The transmembrane and periplasmic domains are separated by a 0.9-nm channel constriction composed of three stacked concentric phenylalanine, asparagine and tyrosine rings that may guide the extended polypeptide substrate through the secretion pore. The specificity factor CsgE forms a nonameric adaptor that binds and closes off the periplasmic face of the secretion channel, creating a 24,000 Å pre-constriction chamber. The structural, functional and electrophysiological analyses imply that CsgG is an ungated, non-selective protein secretion channel that is expected to employ a diffusion-based, entropy-driven transport mechanism (Goyal et al. 2014). SuFEx chemistry for cross-linking enables covalent assembly of a 280-kDa 18-subunit pore-forming complex used for DNA sequencing (Schnaider et al. 2024).
Example: CsgEFG of E. coli [Proteobacteria]
Proteins: csgE (P0AE95) - Curli production assembly/transport component CsgE - Escherichia coli (strain K12); csgF (P0AE98) - Curli production assembly/transport component CsgF - Escherichia coli (strain K12) - 1 TMS; csgG (P0AEA2) - Curli production assembly/transport component CsgG - Escherichia coli (strain K12)
Structures: 4UV2, 4UV3, 2NA4, 5M1U, 6L7A, 6L7C, 6LQH, 6LQJ, 6SI7

1.B.48.1.2  Curli assembly/transport compenent, CsgG. (TolB-N Superfamily of CDD)
Example: CsgG of Chlorobium phaeobacteroides [Chlorobi]
Protein: A1BH58 - Curli production assembly/transport component CsgG - Chlorobium phaeobacteroides (strain DSM 266) - 1 TMS

1.B.48.1.3  CsgG homologue
Example: CsgG homologue of Synechococcus sp. JA-2-3B'a(2-13) [Cyanobacteria]
Protein: Q2JNZ2 - CsgG family protein - Synechococcus sp. (strain JA-2-3B'a(2-13)) - 1 TMS

1.B.48.1.4  CsgG homologue
Example: CsgG homologue of Thermus thermophilus [Thermus]
Protein: F6DE69 - Curli production assembly/transport component CsgG - Thermus thermophilus (strain SG0.5JP17-16) - 1 TMS

1.B.48.1.5  CsgG homologue of 272 aas
Example: CsgG homologue of Glaciecola nitratireducens [Proteobacteria]
Protein: G4QI94 - Curli production assembly/transport component CsgG - Glaciecola nitratireducens (strain JCM 12485 / KCTC 12276 / FR1064) - 1 TMS

1.B.48.1.6  CsgG homologue of 347 aas
Example: CsgG homologue of Halobacteroides halobius [Firmicutes]
Protein: L0KCF8 - Uncharacterized protein involved in formation of curli polymers - Halobacteroides halobius (strain ATCC 35273 / DSM 5150 / MD-1) - 2 TMS

1.B.48.1.7  Putative lipoprotein of 187 aas
Example: Putative lipoprotein of Leptospira interrogans [Spirochaetes]
Protein: Q8EXT1 - Putative lipoprotein - Leptospira interrogans serogroup Icterohaemorrhagiae serovar Lai (strain 56601) - 2 TMS

1.B.48.1.8  Uncharacterized protein of 303 aas
Example: UP of Desulfarculus baarsii [Proteobacteria]
Protein: E1QKF2 - Putative uncharacterized protein - Desulfarculus baarsii (strain ATCC 33931 / DSM 2075 / VKM B-1802 / 2st14) - 2 TMS

1.B.48.1.9  CsgG homologue of 485 aas
Example: CsgG homologue of Leptospira interrogans [Spirochaetes]
Protein: Q8EXG4 - Putative uncharacterized protein - Leptospira interrogans serogroup Icterohaemorrhagiae serovar Lai (strain 56601) - 1 TMS

1.B.48.1.10  Uncharacterized protein of 248 aas
Example: UP of Leptospira biflexa [Spiroochaetes]
Protein: B0SDG2 - Uncharacterized protein - Leptospira biflexa serovar Patoc (strain Patoc 1 / Ames) - 1 TMS

1.B.48.1.11  Putative porin of 333 aas and 1 N-terminal TMS
Example: PP of Bdellovibrio exovorus
Substrates: molecule
Protein: M4V804 - Uncharacterized protein - Bdellovibrio exovorus JSS - 1 TMS

1.B.48.2.1  Putative porin of 394 aas
Example: Porin of Thermosipho melanesiensis [Thermatogae]
Substrates: molecule
Protein: A6LK65 - Uncharacterized protein - Thermosipho melanesiensis (strain BI429 / DSM 12029) - 5 TMS

1.B.48.2.2  Putative curli porin, CgsG of 489 aas
Example: CgsG of Brachyspira pilosicoli [Spirochaetes]
Protein: D8IAQ7 - Curli production assembly transport component, CsgG - Brachyspira pilosicoli (strain ATCC BAA-1826 / 95/1000) - 3 TMS

1.B.48.2.3  CsgG homologue of 412 aas
Example: CsgG homologue of Marinitoga piezophila [Thermatogae]
Protein: H2J7Q9 - Uncharacterized protein - Marinitoga piezophila (strain DSM 14283 / JCM 11233 / KA3) - 1 TMS

1.B.48.2.4  CsgG homologue of 399 aas
Example: CsgG homologue of Persephonella marina [Aquificae]
Protein: C0QSR9 - Putative lipoprotein - Persephonella marina (strain DSM 14350 / EX-H1) - 1 TMS

1.B.48.2.5  Uncharacterized protein of 275 aas
Example: UP of Bacteroides xylanisolvens [Bacteroidetes]
Protein: D6CYH4 - Putative uncharacterized protein - Bacteroides xylanisolvens XB1A

1.B.48.2.6  Uncharacterized protein of 588 aas
Example: UP of Thermosipho melanesiensis [Thermotogae]
Protein: A6LK64 - Uncharacterized protein - Thermosipho melanesiensis (strain BI429 / DSM 12029)

1.B.48.3.1  Protein with N-terminal CsgG domain and two central PEGA domains (similar to beta-barrel S-layer domains of 464 aas.
Example: CsgG/PEGA protein of Spirochaeta thermophila [Spirochaetes]
Protein: G0GCG6 - PEGA domain protein - Spirochaeta thermophila (strain ATCC 700085 / DSM 6578 / Z-1203) - 5 TMS

1.B.48.3.2  Protein with N-terminal CsgG domain, central PEGA domain and C-terminal autotransporter domain of 422 aas. The PEGA domain (residues 160 - 220) is found in the OMR Ferripyochelin receptor, FptA (1.B.14.1.8), repeated at least 3 times every ~36 aas.
Example: Uncharacterized protein of Turneriella parva (Leptospira parva) [Spirochaetes]
Protein: I4B8W6 - PEGA domain protein - Turneriella parva (strain ATCC BAA-1111 / DSM 21527 / NCTC 11395 / H) - 3 TMS

1.B.48.3.3  Putative adenylate cyclase of 478 aas with N-terminal CsgG domain.
Example: Uncharacterized protein of Myxococcus stipitatus [Proteobacteria]
Protein: L7UCN2 - Putative adenylate cyclase - Myxococcus stipitatus (strain DSM 14675 / JCM 12634 / Mx s8)

1.B.48.3.4  S-layer-like β-barrel domain protein of 527aas and 2 N- and C-terminal TMSs.
Example: S-layer-like protein of Leptospira interrogans (Q8F8C2) [Spirochaetes]
Protein: Q8F8C2 - S-layer-like protein - Leptospira interrogans serogroup Icterohaemorrhagiae serovar Lai (strain 56601) - 4 TMS

1.B.48.4.1  CsgG homologue of 397 aas
Example: CsgG homologue of Thermovibrio ammonificans [Aquificae]
Protein: E8T2P1 - Uncharacterized protein - Thermovibrio ammonificans (strain DSM 15698 / JCM 12110 / HB-1) - 1 TMS

1.B.48.4.2  Uncharacterized protein of 430 aas
Example: UP of Alcanivorax borkumensis [Proteobacteria]
Protein: Q0VKU1 - Putative uncharacterized protein - Alcanivorax borkumensis (strain SK2 / ATCC 700651 / DSM 11573) - 1 TMS

1.B.48.5.1  Uncharacterized protein, YcfM of 196 aas
Example: YcfM of Vibrio parahaemolyticus [Proteobacteria]
Protein: Q87R31 - Uncharacterized protein - Vibrio parahaemolyticus serotype O3:K6 (strain RIMD 2210633) - 1 TMS

1.B.48.6.1  Uncharacterized protein of 448 aas with 4 TMSs, 1 N-terminal and 3 C-terminal.
Example: UP of Treponema denticola [Spirochaetes]
Protein: Q73PR3 - Putative uncharacterized protein - Treponema denticola (strain ATCC 35405 / CIP 103919 / DSM 14222) - 4 TMS

1.B.48.6.2  Uncharacterized protein of 588 aas and 1 N-terminal TMS.
Example: UP of Fidelibacterota bacterium
Protein: MFP4548258.1 - MAG: hypothetical protein ACLFQM_08990 - Fidelibacterota bacterium - 1 TMS

1.B.48.6.3  Uncharacterized protein of 456 aas with possibly 4 or 5 TMSs: 1 N-terminal, 1 at about residue 160 and two or three at the C-terminus of the protein.
Example: UP of Salinispira sp.
Protein: MGI9255849.1 - MAG: hypothetical protein ACR2PY_02825 - Salinispira sp. - 3 TMS